UDP-N-acetyl-D-glucosamine 2-epimerase
KEGG reaction R00420

Equation:
UDP-N-acetyl-alpha-D-glucosamine <=> UDP-N-acetyl-D-mannosamine

Compounds:
  UDP-N-acetyl-alpha-D-glucosamine (C00043, C17H27N3O17P2)
  UDP-N-acetyl-D-mannosamine (C01170, C17H27N3O17P2)

Substrate-product pairs:
  UDP-N-acetyl-alpha-D-glucosamine / UDP-N-acetyl-D-mannosamine (RC00290)

Pathways:
  Amino sugar and nucleotide sugar metabolism (map00520)
  Biosynthesis of various nucleotide sugars (map00541)
  Metabolic pathways (map01100)
  Biosynthesis of nucleotide sugars (map01250)

Modules:
  UDP-ManNAcA biosynthesis, UDP-GlcNAc => UDP-ManNAcA (M01014)

Enzymes:
  UDP-N-acetylglucosamine 2-epimerase (non-hydrolysing) (EC 5.1.3.14)

Orthologs:
  UDP-N-acetylglucosamine 2-epimerase (non-hydrolysing) (wecB, K01791): E. coli wecB

Comment:
  possibly intermediate (2-acetamido-D-glucal)

Cross-references:
  RHEA: 17216
